leucocyanidin,2-oxoglutarate:oxygen oxidoreductase
KEGG reaction R05037

Equation:
Delphinidin + Succinate + CO2 + 2 H2O <=> Leucodelphinidin + 2-Oxoglutarate + Oxygen + H+

Compounds:
* H2O (C00001, H2O)
* Oxygen (C00007, O2)
* CO2 (C00011, CO2)
* 2-Oxoglutarate (C00026, C5H6O5)
* Succinate (C00042, C4H6O4)
* H+ (C00080, H)
* Delphinidin (C05908, C15H11O7)
* Leucodelphinidin (C05909, C15H14O8)

Substrate-product pairs:
* Delphinidin / Leucodelphinidin (RC01114)

Pathways:
* Flavonoid biosynthesis (map00941)
* Biosynthesis of secondary metabolites (map01110)

Enzymes:
* anthocyanidin synthase (EC 1.14.20.4)

Orthologs:
* anthocyanidin synthase (ANS, K05277): Arabidopsis AT4G22870, LDOX

Comment:
* Leucoanthocyanidin dioxygenase
* acidification
